Organism: Oryza sativa subsp. japonica (Rice)

Member: UDP-glucose 4-epimerase 1, gene UGE-1 (Os05g0595100), UniProt Q8LNZ3, EC 5.1.3.2
  UDP-alpha-D-glucose = UDP-alpha-D-galactose [RHEA:22168]
  Cofactors: NAD(+)
Member: UDP-glucose 4-epimerase 2, gene UGE-2 (Os08g0374800), UniProt Q6ZDJ7, EC 5.1.3.2
  UDP-alpha-D-glucose = UDP-alpha-D-galactose [RHEA:22168]
  Cofactors: NAD(+)
  Function: Catalyzes the interconversion between UDP-glucose and UDP-galactose.
Member: UDP-glucose 4-epimerase 3, gene UGE-3 (Os09g0526700), UniProt Q652A8, EC 5.1.3.2
  UDP-alpha-D-glucose = UDP-alpha-D-galactose [RHEA:22168]
  Cofactors: NAD(+)
  Function: Catalyzes the interconversion between UDP-glucose and UDP-galactose.
Member: UDP-glucose 4-epimerase 4, gene UGE-4 (Os09g0323000), UniProt Q6K2E1, EC 5.1.3.2
  UDP-alpha-D-glucose = UDP-alpha-D-galactose [RHEA:22168]
  Cofactors: NAD(+)
  Function: Catalyzes the interconversion between UDP-glucose and UDP-galactose.

Pathway: galactose metabolism (carbohydrate metabolism) in Oryza sativa subsp. japonica (Rice).
